Paired-like homeobox
Organism: Homo sapiens
Source: UniProt family, family

Members (3):
- RHOXF1, RHOXF2, RHOXF2B